Organism: Candida albicans SC5314
Source: YEASTRACT+
Targets: 1 genes: 0 with DNA binding evidence, 1 with expression evidence, 0 with both
Sign: positive means that the factor raises the gene's expression

GFP - wt vs TF mutant (indirect evidence; PMID 27614020). Strain SC5314. Condition: Galactose. Genes positively regulated (1):
GAL1

Regulon: RTG1 regulon
Systematic name: C1_08640W_A
Product: Rtg1p
